Organism: Homo sapiens

Regulation collected from pathway and interaction resources:
AR (Androgen receptor) regulates transcription of [this gene product] [HTRIdb; PMID 20610535]

Intercellular roles and location: intracellular

Target: CCIN
Identifier: Q13939
Protein name: Calicin